Candidate Mus musculus genes, from OCR of the figure and alias matching: Ar, Br, Cat

Caption: Syntheses of Torins.
Paper: Recent Syntheses of PI3K/Akt/mTOR Signaling Pathway Inhibitors. Mark E. Welker, et al. Bioorg Med Chem. ;21(14):4063-4091. PMC3711139, F35
Pathway figure: Syntheses of Torins
